Apolipoprotein L
Organism: Homo sapiens
Source: UniProt family, family

Members (7):
1. APOL1, APOL2, APOL3, APOL4, APOL5, APOL6, APOLD1